Pathway figure: Current Insights Into Oligodendrocyte Metabolism and Its Power to Sculpt the Myelin Landscape
Paper: Current Insights Into Oligodendrocyte Metabolism and Its Power to Sculpt the Myelin Landscape. Mohanlall Narine, et al. Front Cell Neurosci. 2022;16:892968. PMC9097137, F2
Possible Homo sapiens genes, matched automatically to the figure's text: GALC, SOD1, MBP, OLIG2
Possible Mus musculus genes, matched automatically to the figure's text: Galc, Sod1, Mbp, Olig2

Caption: Metabolic factors impacting oligodendroglial development and function. Oligodendrocytes (OLs) are metabolically active cells that both myelinate and provide trophic support to neurons, as well as supply metabolites to neurons and other cells of the CNS. Many metabolic factors can alter OL function including (but not limited to): glucose and lipid metabolism, reactive oxygen species (ROS) that can generate pro- or anti-OL effects, autophagy, cell signaling events, and diet. Abbreviations: PPP, pentose phosphate pathway; OXPHOS, oxidative phosphorylation; SOD, superoxide dismutase; mTORC1, mammalian target of Raptor complex I. Created with BioRender.com.
